A biochemical reaction

Equation:
cis-1,2-Dihydroxy-1,2-dihydro-8-methylnaphthalene + NAD+ <=> 1,2-Dihydroxy-8-methylnaphthalene + NADH + H+

Compounds:
  NAD+ (C00003, C21H28N7O14P2)
  NADH (C00004, C21H29N7O14P2)
  H+ (C00080, H)
  cis-1,2-Dihydroxy-1,2-dihydro-8-methylnaphthalene (C14083, C11H12O2)
  1,2-Dihydroxy-8-methylnaphthalene (C14084, C11H10O2)

Substrate-product pairs:
  NAD+ / NADH (RC00001)
  cis-1,2-Dihydroxy-1,2-dihydro-8-methylnaphthalene / 1,2-Dihydroxy-8-methylnaphthalene (RC00891)

Pathways:
  Naphthalene degradation (map00626)
  Microbial metabolism in diverse environments (map01120)
  Degradation of aromatic compounds (map01220)

This reaction is cis-1,2-dihydronaphthalene-1,2-diol:NAD+ 1,2-oxidoreductase.
KEGG reaction R06910

Enzymes:
  cis-1,2-dihydro-1,2-dihydroxynaphthalene dehydrogenase (EC 1.3.1.29)

Orthologs:
  cis-1,2-dihydro-1,2-dihydroxynaphthalene/dibenzothiophene dihydrodiol dehydrogenase (nahB, doxE, K14582)
